MNXR170988: AMP-polyphosphate phosphotransferase

Reaction: [phosphate](n+1) (MNXM1088883) + AMP (MNXM728294) = [phosphate](n) (MNXM1088996) + ADP (MNXM40333)
Not balanced or not checked.
EC numbers: 2.7.4.33 (AMP-polyphosphate phosphotransferase)

The same reaction in each source database:
- Rhea 57820: [phosphate](n) + ADP = [phosphate](n+1) + AMP
